Text mining of the figure suggests these Homo sapiens genes: APEX1, IP6K1, IP6K2, CAT, CRAT, GLYAT, MAPK1, MAPK3, MAPK11, MAPK12, MAPK13, MAPK14, MAPK8, MAPK9, MAPK10, PIF1, DCD, ERF, ETF1

Caption: Model of paradormancy release hypothesis. According to the model, decapitation leads to the conversion of the sixth node winter bud into apical meristem tissue, resulting in the establishment of a polar auxin transport canal through the upregulated expression of VvPIN3 and VvTIR1. This process leads to a reduction in auxin levels. Mechanical wounding caused by short pruning induces the production of extracellular ROS by Rboh. The ROS signaling facilitated by Calmodulin (CaM) crossing the plasma membrane, triggers respiratory stress and oxidative stress in the cytoplasm, leading to mitochondrial dysfunction and an increase in ROS production. This elevation in ROS levels activates the cellular antioxidant machinery, including the ascorbate-glutathione cycle (AsA-GSH) pathway and catalase system, which helps mitigate the oxidative burst. The MAPK signaling pathway is involved in the regulation of plant hormones such as GA, ethylene, auxin, and cytokinins, resulting in alterations in their levels. Consequently, response genes or transcription factors are activated, inducing continued growth of the winter bud meristem. In contrast, hydrogen cyanamide directly disrupts the mitochondrial electron transport chain (m-ETC), leading to ROS generation and establishing a more direct signaling pathway.
Paper: Comparative transcriptome analysis of genes involved in paradormant bud release response in ‘Summer Black’ grape. Shaogang Fan, et al. Front Plant Sci. 2023;14(NA):1236141. PMC10561283, F9
Pathway figure: Paradormancy release hypothesis
